Ferrihemoglobins (cpd27065) in ModelSEED biochemistry

formula C40H38R2FeN7O5, charge 0; SMILES *[NH2+][C@@H](Cc1c[nH]c[n]1[Fe-]123[n]4c5cc6c(C)c(CCC(=O)[O-])c(cc7c(CCC(=O)[O-])c(C)c(cc8c(C=C)c(C)c(cc4c(C=C)c5C)[n+]81)[n]72)[n+]63)C(*)=O

Synonyms: a ferrihemoglobin; a methemoglobin; metHb

MetaCyc Ferrihemoglobins

Consumed in:
- NADH + 2 Ferrihemoglobins <=> NAD + 2 Ferrohemoglobins (rxn21477, EC 1.6.2.2)
- H2O + NO + Ferrihemoglobins <=> H+ + Nitrite + Ferrohemoglobins (rxn41331, EC 1.7.2.-)
- H2O + NH3 + 2 Ferrihemoglobins <=> 3 H+ + Hydroxylamine + 2 Ferrohemoglobins (rxn46611)
- Hydroxylamine + 3 Ferrihemoglobins <=> 3 H+ + NO + 3 Ferrohemoglobins (rxn46727)